EC 4.1.1.17: ornithine decarboxylase (BRENDA) (part 3 of 10)
Reaction: L-ornithine = putrescine + CO2
Names used in Homo sapiens: ODC [Bachrach 2002, Qu 2003, Almrud 2000, Wallstrom 1999, Tian 2007, Shantz 2007, Hsu 2006, Nilsson 2006, Dufe 2007, Ma 2007, Levin 2007, Hoeytoe 2007, Vanisree 2006, Saunders 2006, Miao 2007, Kanerva 2008a, Deng 2008, Snapir 2008a, Snapir 2008b, Bekaert 2008, Svensson 2008, Koomoa 2008, Rounbehler 2009, Hubner 2008, Wu 2008]; ODC [Liao 2008a, Maekitie 2010, Zell 2009, Grimminger 2010, Brown 2009, Maekitie 2009b, Geerts 2010, Billaudel 2009b, Ivanov 2010, Kucharzewska 2010, Kanerva 2008b, Snapir 2008c, Singh 2018, Kim 2017, Wu 2015]; ornithine decarboxylase [Kanerva 2008a]; ODC1 [Singh 2018, Kim 2017]

Protein in Mus musculus: studied in [Katz 1988, Kitani 1988, O'Brien 1986, Laitinen 1986, Seely 1985, Seely 1983, Isomaa 1983, Poulin 1992, Baby 1991, Fozard 1983, Persson 1983, Zagon 1983, Shantz 2002, Svechnikov 2001, Kern 1999, Shantz 2004, Shon 2004, Fogel 2005, Yamaguchi 2005, Hoeytoe 2007, Pegg 2006, Snapir 2008a, Tang 2009, Hoeytoe 2008, Ivanov 2008]; studied in [Bera 2008, Porasuphatana 2010, Ansari 2010, Billaudel 2009a, Cohavi 2009, Ivanov 2010, Tokuhiro 2009, Singh 2011, Lee 2011, Giordano 2012, Kucharzewska 2010, Ramos-Molina 2013, Gamat 2015]; wild type and mutant enzymes C360A, K69A and C70S [Coleman 1993]; Odc1 (P00860) (ODC1; Swiss CD1 mice) [Bastida 2007]; MEK mutant K14-MEK mice [Shantz 2007]; K6/ODC mice [Chen 2006a]; Odc1 (P00860) [Takeuchi 2008a, Hayes 2014, Takeuchi 2008b, Singh 2018, Chen 2006b, Hardbower 2017]; Ker/Norm wild-type mice and K6/ODC transgenic mice [Wei 2008b]; female ICR mice [Park 2008]
Natural substrates and products in Mus musculus: L-ornithine -> putrescine + CO2 [Shantz 2002, Chen 2006a, Hoeytoe 2007, Billaudel 2009a, Ivanov 2010, Tokuhiro 2009, Singh 2011, Hayes 2014, Takeuchi 2008b, Singh 2018, Chen 2006b, Gamat 2015, Hardbower 2017]; L-ornithine -> putrescine + CO2 (involved in polyamine biosynthesis) [Svechnikov 2001]; L-ornithine -> putrescine + CO2 (first step in polyamine biosynthesis) [Kern 1999]; L-ornithine -> putrescine + CO2 (the enzyme is involved in polyamine biosynthesis, and is regulated mainly by posttranscriptional mechanisms, influence of polyamine deprivation on catecholamine and corticoid levels, sexual dimorphism of the enzyme in the adrenal gland resulting in sex-related differences in prevalent diseases and stress responses, overview) [Bastida 2007]; circadian variations in ODC activity in female and male mice, influence of sex hormones, overview [Bastida 2007]; L-ornithine -> putrescine + CO2 (first enzyme in polyamine biosynthesis, the unique and tight regulation of the enzyme occurs at the levels of transcription, translation and protein degradation, dysregulation of ornithine decarboxylase during oncogenic transformation, mechanisms and therapeutic potential, overview, ODC induction as a necessary step in MEK-induced tumorigenesis, enzyme inhibition reduces tumor growth, synergistic or additive effects with vindesine or doxorubicin, overview) [Shantz 2007]; the Raf/MEK/ERK pathway is involved in the regulation of ODC during skin tumorigenesis, overview [Shantz 2007]; L-ornithine -> putrescine + CO2 (enzyme regulation, overview, ODC initiates the polyamine biosynthetic pathway, rapid turnover of ODC is brought about by the 26S proteasome, the structure of the COOH-terminal region needed for rapid degradation, ubiquitination is not required for this degradation, antizyme increases the degradation of ODC by enhancing its interaction with the proteasome but does not increase the rate of proteasomal processing, role of ODC and antizyme in carcinogenesis, overview) [Pegg 2006]; mouse ODC is quickly degraded by the 26S proteasome in an ubiquitin-dependent manner in mammalian and fungal cells. Within cODC, Cys441 functions as a proteasome association element, while the C-terminal end of cODC initiates entry into the proteasome [Takeuchi 2008a]; L-ornithine -> putrescine + CO2 (key rate-limiting enzyme in polyamine biosynthesis, elevated levels of ODC and polyamines stimulate proliferation of keratinocytes) [Wei 2008b]
Natural substrates and products in Mus musculus: the enzyme induces phosphorylation of ataxia telangiectasia mutated and its substrate p53, which are significantly induced both in Ker/ODC and in K6/ODC transgenic skin, overview [Wei 2008b]; role of ornithine decarboxylase antizyme inhibitor in vivo, ODC antizyme inhibitor, AZI, plays an important role in regulating the levels of ODC, putrescine and spermidine in mice, and is essential for the survival of mice, overview [Tang 2009]; small functional upstream ORF, uORF, often performing a regulatory role, precedes the translation start site for the main products. The murine AUG-less uORF present in mouse antizyme inhibitor, one of the ornithine decarboxylase homologs in mammals, mediates polyamine-induced repression of the downstream main ORF, this repression is part of an autoregulatory circuit, and one of its sensors is the AUU codon, murine uORF-M regulates the expression of the main ORF. Translation initiation codon identity is likely used for regulation in eukaryotes, overview [Ivanov 2008]
Substrates and products in Mus musculus: L-Orn -> Putrescine + CO2 [Katz 1988, Kitani 1988, O'Brien 1986, Laitinen 1986, Seely 1985, Seely 1983, Isomaa 1983, Poulin 1992, Coleman 1993, Baby 1991, Fozard 1983, Persson 1983, Zagon 1983]; L-ornithine -> putrescine + CO2 [Svechnikov 2001, Kern 1999, Bastida 2007, Shantz 2007, Wei 2008b, Porasuphatana 2010, Ansari 2010, Cohavi 2009, Lee 2011, Giordano 2012, Kucharzewska 2010, Singh 2018]; L-ornithine -> putrescine + CO2 (Cys360 plays an essential role in ensuring correct protonation of the decarboxylated reaction intermediate at Calpha) [Pegg 2006]; NAD(P)H quinone oxidoreductase binds to the enzyme and stabilizes it, this interaction is disrupted with dicoumarol, it sensitizes ODC monomers to degradation by the 20S proteasome in a manner independent of both antizyme and ubiquitin, overview [Pegg 2006]; L-lysine -> cadaverine + CO2 (L-lysine is a poor substrate for ODC, with a Km approximately 100fold higher than that of L-ornithine) [Giordano 2012]
Cofactors in Mus musculus: pyridoxal 5'-phosphate (Km: 0.0002 mM, enzyme from epidermis) [O'Brien 1986]; pyridoxal 5'-phosphate (required) [Seely 1983]; pyridoxal 5'-phosphate (bound to Lys69) [Poulin 1992]; pyridoxal 5'-phosphate [Kern 1999, Bastida 2007, Shantz 2007, Chen 2006a, Hoeytoe 2007, Porasuphatana 2010, Ansari 2010, Billaudel 2009a, Tokuhiro 2009, Lee 2011, Hayes 2014, Takeuchi 2008b, Singh 2018, Chen 2006b, Gamat 2015, Hardbower 2017]; pyridoxal 5'-phosphate (the PLP cofactor is bound in a Schiff base linkage to Lys69) [Pegg 2006]; pyridoxal 5'-phosphate (dependent on) [Cohavi 2009, Ivanov 2010]
Activators (+) in Mus musculus: ODC induction, e.g. in response to the tumor promoter 12-O-tetradecanoylphorbol-13-acetate, is a necessary step in MEK-induced tumorigenesis, ODC is induced during carcinogenesis by a variety of oncogenic stimuli, overview [Shantz 2007]; radiation at 5 W/kg does not affect the enzyme activity or cell proliferation and caspase-3 activity in L-929 cells [Hoeytoe 2008]; 12-O-tetradecanoylphorobl-13-acetate induces expression of ODC [Park 2008]; antizyme inhibitor has the ability to bind antizyme with higher affinity than ODC, in this manner, it prevents antizyme from binding and inhibiting ODC [Cohavi 2009]; antizyme inhibitors are homologs of ODC that have lost their decarboxylation activity but have retained their ability to bind the ODC inhibitor antizyme, in most cases even more tightly than ODC [Ivanov 2010]; in the adult prostate, ornithine decarboxylase activity is androgen-dependent [Gamat 2015]
Inhibitors (-) in Mus musculus: D-Orn [Kitani 1988]; putrescine [Kitani 1988]; alpha-DL-difluoromethylornithine (irreversibel; mechanism of irreversible inactivation) [Poulin 1992]; alpha-DL-difluoromethylornithine (experimental interruption of pregnancy in the mouse) [Fozard 1983]; alpha-DL-difluoromethylornithine (irreversibel) [Zagon 1983]; alpha-difluoromethylornithine (a suicide inhibitor of ODC) [Bastida 2007]; testosterone (29% decrease in activity in female mice, more important chnage in female compared to male mice, overview) [Bastida 2007]; testosterone propionate (decreases ODC activity by 56% in adrenal gland of castrated male mice, not in female mice) [Bastida 2007]; alpha-difluoromethylornithine (i.e. DFMO, irreversible inactivator, antitumor action of ODC inhibition using DFMO, chemopreventive effects, DFMO provides significant protection against N-butyl-N(4-hydroxybutyl)-nitrosamine-induced bladder cancer, overview) [Shantz 2007]; antizyme (an important endogenous regulator of ODC and polyamine homeostasis, overview, the wild type form of ODC has an extremely short half life of 20-30 min, and its degradation is mediated by antizyme, which binds to the monomeric form of ODC, preventing formation of the enzymatically active homodimer, and then targets ODC for degradation) [Shantz 2007]; inhibition of ODC activity reverts the transformation of cells in vitro and reduces tumor growth [Shantz 2007]; alpha-difluoromethylornithine (the enzyme is inhibited in the combination therapy with 2-difluoromethylornithine and a polyamine transport inhibitor MQT 1426, i.e. D-Lys-spermine, against squamous cell carcinoma, the apoptotic index of the cells is transiently increased by combination therapy but not by DFMO alone, a K6/ODC mouse model, overview) [Chen 2006a]; enzyme activity is not affected in secondary cell lines exposed to 872 MHz RF radiation, overview [Hoeytoe 2007]; antizyme (there are multiple antizyme genes with at least four members, all members, which are localized in different compartments or tissue, inhibit ODC activity, overview, the antizyme inhibitor blocks the effects of antizyme on the enzyme, overview) [Pegg 2006]; enzyme degradation is enhanced by antizyme, a polyamine-induced protein, this is prevented by ODCp, a brain- and testis-specific ornithine decarboxylase paralogue, overview [Snapir 2008a]; alpha-difluoromethylornithine (specific ODC inhibitor) [Wei 2008b]; antizyme (role of ornithine decarboxylase antizyme inhibitor in vivo, ODC antizyme inhibitor, AZI, regulates ODC activity in cell cultures) [Tang 2009]
Inhibitors (-) in Mus musculus: radiation at 5 W/kg does not affect the enzyme activity or cell proliferation and caspase-3 activity in L-929 cells [Hoeytoe 2008]; hemin reduces the 12-O-tetradecanoylphorobl-13-acetate-induced expression of ODC, and hemin suppresses the 12-O-tetradecanoylphorobl-13-acetate-induced activation of extracellular signal-regulated protein kinase and p38 MAPK [Park 2008]; antizyme [Cohavi 2009]; ornithine decarboxylase antizyme-1 [Tokuhiro 2009]; ornithine decarboxylase antizyme-2 [Tokuhiro 2009]; ornithine decarboxylase antizyme-3 [Tokuhiro 2009]; ornithine decarboxylase antizyme-t [Tokuhiro 2009]; alpha-difluoromethylornithine (irreversible and specific inhibitor of ODC) [Lee 2011]; alpha-difluoromethylornithine (suicide inactivator of ODC) [Giordano 2012]; alpha-difluoromethylornithine [Kucharzewska 2010]; 2-difluoromethylornithine (DFMO, is used in therapy combined with MQT 1426, a polyamine transport inhibitor, for treatment of squamous cell carcinoma in a mouse model, K6/ODC) [Chen 2006b]; MQT 1426 has no inhibitory effect on squamous cell carcinoma ODC activity nor does it enhance the inhibition by 2-difluoromethylornithine, but it reduces the polyamine levels in squamous cell carcinoma cells [Chen 2006b]; DL-alpha-difluoromethylornithine (DFMO, an irreversible suicide inhibitor) [Gamat 2015]
KM in Mus musculus: 0.1 mM for L-Orn (in absence of NaCl) [Kitani 1988]; 0.7 mM for L-Orn (in presence of 0.25 M NaCl) [Kitani 1988]; 0.07 mM for L-Orn (enzyme from epidermis) [O'Brien 1986]; 0.03 mM for L-Orn (mutant enzyme C360A) [Coleman 1993]; 0.081 mM for L-Orn (mutant enzyme K69A) [Coleman 1993]; 0.086 mM for L-Orn (wild type enzyme) [Coleman 1993]; 0.15 mM for L-Orn (mutant enzyme C70S) [Coleman 1993]; 0.13 mM for L-Orn [Baby 1991]
Specific activity in Mus musculus: 17-32 µmol/min/mg [Kitani 1988]; 1.36 µmol/min/mg [Laitinen 1986]; 0.049 µmol/min/mg [Seely 1983]; circadian variations in ODC activity in female and male mice, overview [Bastida 2007]
Function in Mus musculus: physiological function (ornithine decarboxylase is able to boost the metabolic flux to the downstream scopolamine and enhance the overexpression of polyamine biosynthetic genes for enhanced production of scopolamine) [Singh 2011]; malfunction (inhibition of ODC activity in C2C12 myoblasts by alpha-difluoromethylornithine decreases myoblast number by 40% and 66% following 48 and 72 h of treatment, respectively) [Lee 2011]; metabolism (ODC is the rate-limiting enzyme in polyamine biosynthesis) [Lee 2011]; physiological function (ornithine decarboxylase promotes myoblast proliferation and delays differentiation. Overexpression of Odc1 in C2C12 myoblasts results in a 27% increase in cell number vs. control when cells are grown under differentiation conditions for 96 h) [Lee 2011]; physiological function (overexpression of ornithine decarboxylase decreases ventricular systolic function during induction of cardiac hypertrophy) [Giordano 2012]; malfunction (ODC inhibition is associated with an abnormal morphology of the actin cytoskeleton during cell spreading and migration) [Kucharzewska 2010]; physiological function (unperturbed ODC activity is a requirement for proper microvessel sprouting) [Kucharzewska 2010]; physiological function (ornithine decarboxylase (ODC) is the regulatory enzyme in polyamine biosynthesis. Elevated ornithine decarboxylase activity promotes skin tumorigenesis by stimulating the recruitment of bulge stem cells but not via toxic polyamine catabolic metabolites (reactive oxygen species)) [Hayes 2014]; metabolism (murine ODC (ornithine decarboxylase) is quickly degraded by the 26S proteasome in mammalian and fungal cells. Its degradation is independent of ubiquitin but requires a degradation signal composed of residues 425-461 at the ODC C-terminus, cODC (the last 37 amino acids of the ODC C-terminus). The presence of two essential elements in the degradation signal: the first consists of cysteine and alanine at residues 441 and 442 respectively, the second element is the C-terminus distal to residue 442. It has little or no sequence specificity, but is intolerant of insertions or deletions that alter its span. Reducing conditions, which preclude all well-characterized chemical reactions of the Cys441 thiol, are essential for in vitro degradation. The degradative function of Cys441 does not involve its participation in chemical reaction, instead, it functions within a structural element for recognition by the 26S proteasome. Rattus norvegicus AZ1-stimulated ODC degradation is conducted in reticulocyte lysate. the thiol group of Cys441 must be maintained in a reduced state to act as a recognition signal for the 26S proteasome, and does not act as a bonding partner with other residues. Within cODC, Cys441 functions as a proteasome association element, while the C-terminal end of cODC initiates entry into the proteasome) [Takeuchi 2008b]

References:
[Katz 1988] Katz, A.; Kahana, C. Isolation and characterization of the mouse ornithine decarboxylase gene (1988), J. Biol. Chem., 263, 7604-7609.
[Kitani 1988] Kitani, T.; Fujisawa, H. Molecular properties of ornithine decarboxylase from mouse kidney. Detailed comparison with those of the enzyme from rat liver (1988), J. Biochem., 103, 547-553.
[O'Brien 1986] O'Brien, T.G.; Madara, T.; Pyle, J.A.; Holmes, M. Ornithine decarboxylase from mouse epidermis and epidermal papillomas: differences in enzymatic properties and structure (1986), Proc. Natl. Acad. Sci. USA, 83, 9448-9452.
[Laitinen 1986] Laitinen, P.H.; Hietala, O.A.; Pulkka, A.E.; Pajunen, A.E.I. Purification of mouse brain ornithine decarboxylase reveals its presence as an inactive complex with antizyme (1986), Biochem. J., 236, 613-616.
[Seely 1985] Seely, J.E.; Persson, L.; Sertich, G.J.; Pegg, A.E. Comparison of ornithine decarboxylase from rat liver, rat hepatoma and mouse kidney (1985), Biochem. J., 226, 577-586.
[Seely 1983] Seely, J.E.; Pegg, A.E. Ornithine decarboxylase (mouse kidney) (1983), Methods Enzymol., 94, 158-161.
[Isomaa 1983] Isomaa, V.V.; Pajunen, A.E.I.; Bardin, C.W.; Jaenne, O.A. Ornithine decarboxylase in mouse kidney. Purification, characterization, and radioimmunological determination of the enzyme protein (1983), J. Biol. Chem., 258, 6735-6740.
[Poulin 1992] Poulin, R.; Lu, L.; Ackermann, B.; Bey, P.; Pegg, A.E. Mechanism of the irreversible inactivation of mouse ornithine decarboxylase by a alpha-difluoromethylornithine. Characterization of sequences at the inhibitor and coenzyme binding sites (1992), J. Biol. Chem., 267, 150-158.
[Coleman 1993] Coleman, C.S.; Stanley, B.A.; Pegg, A.E. Effect of mutations at active site residues on the activity of ornithine decarboxylase and its inhibition by active site-directed irreversible inhibitors (1993), J. Biol. Chem., 268, 24572-24579.
[Baby 1991] Baby, T.G.; Hayashi, S. Hepatic ornithine decarboxylase from the frog, Rana negromaculata: dietary induction, purification and some properties (1991), Comp. Biochem. Physiol. B, 99, 151-156.
[Fozard 1983] Fozard, J.R.; Part, M.L. Methods for the study of the experimental interruption of pregnancy by ornithine decarboxylase inhibitors (1983), Methods Enzymol., 94, 213-216.
[Persson 1983] Persson, L.; Rosengren, E.; Sundler, F.; Uddman, R. Immunocytochemical localization of ornithine decarboxylase (1983), Methods Enzymol., 94, 166-169.
[Zagon 1983] Zagon, I.S.; Seely, J.E.; Pegg, A.E. Autoradiographic localization of ornithine decarboxylase (1983), Methods Enzymol., 94, 169-176.
[Bachrach 2002] Bachrach, U.; Wang, Y.C. Cancer therapy and prevention by green tea: role of ornithine decarboxylase (2002), Amino Acids, 22, 1-13.
[Qu 2003] Qu, N.; Ignatenko, N.A.; Yamauchi, P.; Stringer, D.E.; Levenson, C.; Shannon, P.; Perrin, S.; Gerner, E.W. Inhibition of human ornithine decarboxylase activity by enantiomers of difluoromethylornithine (2003), Biochem. J., 375, 465-470.
[Shantz 2002] Shantz, L.M.; Guo, Y.; Sawicki, J.A.; Pegg, A.E.; O'Brien, T.G. Overexpression of a dominant-negative ornithine decarboxylase in mouse skin: effect on enzyme activity and papilloma formation (2002), Carcinogenesis, 23, 657-664.
[Almrud 2000] Almrud, J.J.; Oliveira, M.A.; Kern, A.D.; Grishin, N.V.; Phillips, M.A.; Hackert, M.L. Crystal structure of human ornithine decarboxylase at 2.1 A resolution: structural insights to antizyme binding (2000), J. Mol. Biol., 295, 7-16.
[Svechnikov 2001] Svechnikov, K.; Ritzen, E.M.; Holst, M. Androgen and estrogen stimulation of ornithine decarboxylase activity in mouse kidney (2001), J. Steroid Biochem. Mol. Biol., 75, 329-333.
[Wallstrom 1999] Wallstrom, E.L.; Persson, L. No role of the 5' untranslated region of ornithine decarboxylase mRNA in the feedback control of the enzyme (1999), Mol. Cell. Biochem., 197, 71-78.
[Kern 1999] Kern, A.D.; Oliveira, M.A.; Coffino, P.; Hackert, M.L. Structure of mammalian ornithine decarboxylase at 1.6 A resolution: stereochemical implications of PLP-dependent amino acid decarboxylases (1999), Structure Fold. Des., 7, 567-581.
[Shantz 2004] Shantz, L.M. Transcriptional and translational control of ornithine decarboxylase during Ras transformation (2004), Biochem. J., 377, 257-264.
[Shon 2004] Shon, Y.H.; Nam, K.S. Inhibition of cytochrome P450 isozymes and ornithine decarboxylase activities by polysaccharides from soybeans fermented with Phellinus igniarius or Agrocybe cylindracea (2004), Biotechnol. Lett., 26, 159-163.
[Fogel 2005] Fogel, W.A.; Dudkowska, M.; Wagner, W.; Grzelakowska-Sztabert, B.; Manteuffel-Cymborowska, M. Ornithine and histidine decarboxylase: Activities in hypertrophic and hyperplastic mouse kidney (2005), Inflamm. Res., 54, S62-S63.
[Yamaguchi 2005] Yamaguchi, Y.; Takatsuka, Y.; Matsufuji, S.; Murakami, Y.; Kamio, Y. Characterization of a counterpart to mammalian ornithine decarboxylase antizyme in prokaryotes (2005), J. Biol. Chem., 281, 3995-4001.
[Tian 2007] Tian, H.; Liu, X.; Zhang, B.; Sun, Q.; Sun, D. Adenovirus-mediated expression of both antisense ornithine decarboxylase and S-adenosylmethionine decarboxylase inhibits lung cancer cell growth (2007), Acta Biochim. Biophys. Sin., 39, 423-430.
[Bastida 2007] Bastida, C.M.; Cremades, A.; Castells, M.T.; Lopez-Contreras, A.J.; Lopez-Garcia, C.; Sanchez-Mas, J.; Penafiel, R. Sexual dimorphism of ornithine decarboxylase in the mouse adrenal: influence of polyamine deprivation on catecholamine and corticoid levels (2007), Am. J. Physiol. Endocrinol. Metab., 292, E1010-E1017.
[Shantz 2007] Shantz, L.M.; Levin, V.A. Regulation of ornithine decarboxylase during oncogenic transformation: mechanisms and therapeutic potential (2007), Amino Acids, 33, 213-223.
[Hsu 2006] Hsu, P.C.; Hour, T.C.; Liao, Y.F.; Hung, Y.C.; Liu, C.C.; Chang, W.H.; Kao, M.C.; Tsay, G.J.; Hung, H.C.; Liu, G.Y. Increasing ornithine decarboxylase activity is another way of prolactin preventing methotrexate-induced apoptosis: crosstalk between ODC and BCL-2 (2006), Apoptosis, 11, 389-399.
[Nilsson 2006] Nilsson, T.; Bogdanovic, N.; Volkman, I.; Winblad, B.; Folkesson, R.; Benedikz, E. Altered subcellular localization of ornithine decarboxylase in Alzheimers disease brain (2006), Biochem. Biophys. Res. Commun., 344, 640-646.
[Dufe 2007] Dufe, V.T.; Ingner, D.; Heby, O.; Khomutov, A.R.; Persson, L.; Al-Karadaghi, S. A structural insight into the inhibition of human and Leishmania donovani ornithine decarboxylases by 1-amino-oxy-3-aminopropane (2007), Biochem. J., 405, 261-268.
[Ma 2007] Ma, Q.; Wang, Y.; Gao, X.; Ma, Z.; Song, Z. L-arginine reduces cell proliferation and ornithine decarboxylase activity in patients with colorectal adenoma and adenocarcinoma (2007), Clin. Cancer Res., 13, 7407-7412.
[Chen 2006a] Chen, Y.; Weeks, R.S.; Burns, M.R.; Boorman, D.W.; Klein-Szanto, A.; OBrien, T.G. Combination therapy with 2-difluoromethylornithine and a polyamine transport inhibitor against murine squamous cell carcinoma (2006), Int. J. Cancer, 118, 2344-2349.
[Levin 2007] Levin, V.A.; Jochec, J.L.; Shantz, L.M.; Aldape, K.D. Relationship between ornithine decarboxylase levels in anaplastic gliomas and progression-free survival in patients treated with DFMO-PCV chemotherapy (2007), Int. J. Cancer, 121, 2279-2283.
[Hoeytoe 2007] Hoeytoe, A.; Juutilainen, J.; Naarala, J. Ornithine decarboxylase activity is affected in primary astrocytes but not in secondary cell lines exposed to 872 MHz RF radiation (2007), Int. J. Radiat. Biol., 83, 367-374.
[Pegg 2006] Pegg, A.E. Regulation of ornithine decarboxylase (2006), J. Biol. Chem., 281, 14529-14532.
[Vanisree 2006] Vanisree, A.J.; Shyamaladevi, C.S. The effect of N-acetylcysteine in combination with vitamin C on the activity of ornithine decarboxylase of lung carcinoma cells - in vitro (2006), Life Sci., 79, 654-659.
[Saunders 2006] Saunders, L.R.; Verdin, E. Ornithine decarboxylase activity in tumor cell lines correlates with sensitivity to cell death induced by histone deacetylase inhibitors (2006), Mol. Cancer Ther., 5, 2777-2785.
[Miao 2007] Miao, X.P.; Li, J.S.; Li, H.Y.; Zeng, S.P.; Zhao, Y.; Zeng, J.Z. Expression of ornithine decarboxylase in precancerous and cancerous gastric lesions (2007), World J. Gastroenterol., 13, 2867-2871.
[Kanerva 2008a] Kanerva, K.; Makitie, L.T.; Pelander, A.; Heiskala, M.; Andersson, L.C. Human ornithine decarboxylase paralogue (ODCp) is an antizyme inhibitor but not an arginine decarboxylase (2008), Biochem. J., 409, 187-192.
[Deng 2008] Deng, W.; Jiang, X.; Mei, Y.; Sun, J.; Ma, R.; Liu, X.; Sun, H.; Tian, H.; Sun, X. Role of ornithine decarboxylase in breast cancer (2008), Acta Biochim. Biophys. Sin., 40, 235-243.
[Takeuchi 2008a] Takeuchi, J.; Chen, H.; Hoyt, M.A.; Coffino, P. Structural elements of the ubiquitin-independent proteasome degron of ornithine decarboxylase (2008), Biochem. J., 410, 401-407.
[Snapir 2008a] Snapir, Z.; Keren-Paz, A.; Bercovich, Z.; Kahana, C. ODCp, a brain- and testis-specific ornithine decarboxylase paralogue, functions as an antizyme inhibitor, although less efficiently than AzI1 (2008), Biochem. J., 410, 613-619.
[Snapir 2008b] Snapir, Z.; Keren-Paz, A.; Bercovich, Z.; Kahana, C. Antizyme-3 inhibits polyamine uptake and ornithine decarboxylase (ODC) activity, but does not stimulate ODC degradation (2008), Biochem. J., 419, 99-103.
[Bekaert 2008] Bekaert, M.; Ivanov, I.P.; Atkins, J.F.; Baranov, P.V. Ornithine decarboxylase antizyme finder (OAF): fast and reliable detection of antizymes with frameshifts in mRNAs (2008), BMC Bioinformatics, 9, 178.
[Wei 2008b] Wei, G.; DeFeo, K.; Hayes, C.S.; Woster, P.M.; Mandik-Nayak, L.; Gilmour, S.K. Elevated ornithine decarboxylase levels activate ataxia telangiectasia mutated-DNA damage signaling in normal keratinocytes (2008), Cancer Res., 68, 2214-2222.
[Svensson 2008] Svensson, K.J.; Welch, J.E.; Kucharzewska, P.; Bengtson, P.; Bjurberg, M.; Pahlman, S.; Ten Dam, G.B.; Persson, L.; Belting, M. Hypoxia-mediated induction of the polyamine system provides opportunities for tumor growth inhibition by combined targeting of vascular endothelial growth factor and ornithine decarboxylase (2008), Cancer Res., 68, 9291-9301.
[Koomoa 2008] Koomoa, D.L.; Yco, L.P.; Borsics, T.; Wallick, C.J.; Bachmann, A.S. Ornithine decarboxylase inhibition by alpha-difluoromethylornithine activates opposing signaling pathways via phosphorylation of both Akt/protein kinase B and p27Kip1 in neuroblastoma (2008), Cancer Res., 68, 9825-9831.
[Rounbehler 2009] Rounbehler, R.J.; Li, W.; Hall, M.A.; Yang, C.; Fallahi, M.; Cleveland, J.L. Targeting ornithine decarboxylase impairs development of MYCN-amplified neuroblastoma (2009), Cancer Res., 69, 547-553.
[Hubner 2008] Hubner, R.A.; Muir, K.R.; Liu, J.F.; Logan, R.F.; Grainge, M.J.; Houlston, R.S.; Houlston, R.S. Ornithine decarboxylase G316A genotype is prognostic for colorectal adenoma recurrence and predicts efficacy of aspirin chemoprevention (2008), Clin. Cancer Res., 14, 2303-2309.
[Wu 2008] Wu, F.; Gehring, H. Structural requirements for novel coenzyme-substrate derivatives to inhibit intracellular ornithine decarboxylase and cell proliferation (2008), FASEB J., 23, 565-574.
[Tang 2009] Tang, H.; Ariki, K.; Ohkido, M.; Murakami, Y.; Matsufuji, S.; Li, Z.; Yamamura, K. Role of ornithine decarboxylase antizyme inhibitor in vivo (2009), Genes Cells, 14, 79-87.
[Hoeytoe 2008] Hoeytoe, A.; Sokura, M.; Juutilainen, J.; Naarala, J. Radiofrequency radiation does not significantly affect ornithine decarboxylase activity, proliferation, or caspase-3 activity of fibroblasts in different physiological conditions (2008), Int. J. Radiat. Biol., 84, 727-733.
[Liao 2008a] Liao, Y.F.; Hung, H.C.; Hsu, P.C.; Kao, M.C.; Hour, T.C.; Tsay, G.J.; Liu, G.Y. Ornithine decarboxylase interferes with macrophage-like differentiation and matrix metalloproteinase-9 expression by tumor necrosis factor alpha via NF-kappaB (2008), Leuk. Res., 32, 1124-1140.
[Park 2008] Park, J.H.; Lee, C.K.; Hwang, Y.S.; Park, K.K.; Chung, W.Y. Hemin inhibits cyclooxygenase-2 expression through nuclear factor-kappa B activation and ornithine decarboxylase expression in 12-O-tetradecanoylphorbol-13-acetate-treated mouse skin (2008), Mutat. Res., 642, 68-73.
[Ivanov 2008] Ivanov, I.P.; Loughran, G.; Atkins, J.F. uORFs with unusual translational start codons autoregulate expression of eukaryotic ornithine decarboxylase homologs (2008), Proc. Natl. Acad. Sci. USA, 105, 10079-10084.
[Bera 2008] Bera, S.; Wallimann, T.; Ray, S.; Ray, M. Enzymes of creatine biosynthesis, arginine and methionine metabolism in normal and malignant cells (2008), FEBS J., 275, 5899-5909.
[Maekitie 2010] Maekitie, L.T.; Kanerva, K.; Polvikoski, T.; Paetau, A.; Andersson, L.C. brain neurons express ornithine decarboxylase-activating antizyme inhibitor 2 with accumulation in Alzheimers disease (2010), Brain Pathol., 20, 571-580.
[Zell 2009] Zell, J.A.; Ziogas, A.; Ignatenko, N.; Honda, J.; Qu, N.; Bobbs, A.S.; Neuhausen, S.L.; Gerner, E.W.; Anton-Culver, H. Associations of a polymorphism in the ornithine decarboxylase gene with colorectal cancer survival (2009), Clin. Cancer Res., 15, 6208-6216.
[Grimminger 2010] Grimminger, P.P.; Schneider, P.M.; Metzger, R.; Vallboehmer, D.; Danenberg, K.D.; Danenberg, P.V.; Hoelscher, A.H.; Brabender, J. Ornithine decarboxylase mRNA expression in curatively resected non-small-cell lung cancer (2010), Clin. Lung Cancer, 11, 114-119.
[Porasuphatana 2010] Porasuphatana, S.; Cao, G.L.; Tsai, P.; Tavakkoli, F.; Huwar, T.; Baillie, L.; Cross, A.S.; Shapiro, P.; Rosen, G.M. Bacillus anthracis endospores regulate ornithine decarboxylase and inducible nitric oxide synthase through ERK1/2 and p38 mitogen-activated protein kinases (2010), Curr. Microbiol., 61, 567-573.
[Brown 2009] Brown, I.; Halliday, S.; Greig, H.; Heys, S.D.; Wallace, H.M.; Schofield, A.C. Genetic polymorphism in ornithine decarboxylase and risk of breast cancer (2009), Fam. Cancer, 8, 307-311.
[Ansari 2010] Ansari, K.M.; Das, M. Skin tumor promotion by argemone oil/alkaloid in mice: evidence for enhanced cell proliferation, ornithine decarboxylase, cyclooxygenase-2 and activation of MAPK/NF-kappaB pathway (2010), Food Chem. Toxicol., 48, 132-138.
[Maekitie 2009b] Maekitie, L.T.; Kanerva, K.; Sankila, A.; Andersson, L.C. High expression of antizyme inhibitor 2, an activator of ornithine decarboxylase in steroidogenic cells of human gonads (2009), Histochem. Cell Biol., 132, 633-638.
[Geerts 2010] Geerts, D.; Koster, J.; Albert, D.; Koomoa, D.L.; Feith, D.J.; Pegg, A.E.; Volckmann, R.; Caron, H.; Versteeg, R.; Bachmann, A.S. The polyamine metabolism genes ornithine decarboxylase and antizyme 2 predict aggressive behavior in neuroblastomas with and without MYCN amplification (2010), Int. J. Cancer, 126, 2012-2024.
[Billaudel 2009a] Billaudel, B.; Taxile, M.; Ruffie, G.; Veyret, B.; Lagroye, I. Effects of exposure to DAMPS and GSM signals on ornithine decarboxylase (ODC) activity: I. L-929 mouse fibroblasts (2009), Int. J. Radiat. Biol., 85, 510-518.
[Billaudel 2009b] Billaudel, B.; Taxile, M.; Poulletier de Gannes, F.; Ruffie, G.; Lagroye, I.; Veyret, B. Effects of exposure to DAMPS and GSM signals on ornithine decarboxylase (ODC) activity: II. SH-SY5Y human neuroblastoma cells (2009), Int. J. Radiat. Biol., 85, 519-522.
[Cohavi 2009] Cohavi, O.; Tobi, D.; Schreiber, G. Docking of antizyme to ornithine decarboxylase and antizyme inhibitor using experimental mutant and double-mutant cycle data (2009), J. Mol. Biol., 390, 503-515.
[Ivanov 2010] Ivanov, I.P.; Firth, A.E.; Atkins, J.F. Recurrent emergence of catalytically inactive ornithine decarboxylase homologous forms that likely have regulatory function (2010), J. Mol. Evol., 70, 289-302.
[Tokuhiro 2009] Tokuhiro, K.; Isotani, A.; Yokota, S.; Yano, Y.; Oshio, S.; Hirose, M.; Wada, M.; Fujita, K.; Ogawa, Y.; Okabe, M.; Nishimune, Y.; Tanaka, H. OAZ-t/OAZ3 is essential for rigid connection of sperm tails to heads in mouse (2009), PLoS Genet., 5, e1000712.
[Singh 2011] Singh, A.; Nirala, N.; Das, S.; Narula, A.; Rajam, M.; Srivastava, P. Overexpression of odc (ornithine decarboxylase) in Datura innoxia enhances the yield of scopolamine (2011), Acta Physiol. Plant., 2011, 1-7.
[Lee 2011] Lee, N.K.; Skinner, J.P.; Zajac, J.D.; MacLean, H.E. Ornithine decarboxylase is upregulated by the androgen receptor in skeletal muscle and regulates myoblast proliferation (2011), Am. J. Physiol. Endocrinol. Metab., 301, E172-E179.
[Giordano 2012] Giordano, E.; Hillary, R.A.; Vary, T.C.; Pegg, A.E.; Sumner, A.D.; Caldarera, C.M.; Zhang, X.Q.; Song, J.; Wang, J.; Cheung, J.Y.; Shantz, L.M. Overexpression of ornithine decarboxylase decreases ventricular systolic function during induction of cardiac hypertrophy (2012), Amino Acids, 42, 507-518.
[Kucharzewska 2010] Kucharzewska, P.; Welch, J.E.; Svensson, K.J.; Belting, M. Ornithine decarboxylase and extracellular polyamines regulate microvascular sprouting and actin cytoskeleton dynamics in endothelial cells (2010), Exp. Cell Res., 316, 2683-2691.
[Ramos-Molina 2013] Ramos-Molina, B.; Lambertos, A.; Lopez-Contreras, A.J.; Penafiel, R. Mutational analysis of the antizyme-binding element reveals critical residues for the function of ornithine decarboxylase (2013), Biochim. Biophys. Acta, 1830, 5157-5165.
[Hayes 2014] Hayes, C.; DeFeo-Mattox, K.; Woster, P.; Gilmour, S. Elevated ornithine decarboxylase activity promotes skin tumorigenesis by stimulating the recruitment of bulge stem cells but not via toxic polyamine catabolic metabolites (2014), Amino Acids, 46, 543-552 .
[Kanerva 2008b] Kanerva, K.; Maekitie, L.T.; Pelander, A.; Heiskala, M.; Andersson, L.C. Human ornithine decarboxylase paralogue (ODCp) is an antizyme inhibitor but not an arginine decarboxylase (2008), Biochem. J., 409, 187-192 .
[Takeuchi 2008b] Takeuchi, J.; Chen, H.; Hoyt, M.A.; Coffino, P. Structural elements of the ubiquitin-independent proteasome degron of ornithine decarboxylase (2008), Biochem. J., 410, 401-407 .
[Snapir 2008c] Snapir, Z.; Keren-Paz, A.; Bercovich, Z.; Kahana, C. ODCp, a brain- and testis-specific ornithine decarboxylase paralogue, functions as an antizyme inhibitor, although less efficiently than AzI1 (2008), Biochem. J., 410, 613-619 .
[Singh 2018] Singh, K.; Coburn, L.A.; Asim, M.; Barry, D.P.; Allaman, M.M.; Shi, C.; Washington, M.K.; Luis, P.B.; Schneider, C.; Delgado, A.G.; Piazuelo, M.B.; Cleveland, J.L.; Gobert, A.P.; Wilson, K.T. Ornithine decarboxylase in macrophages exacerbates colitis and promotes colitis-associated colon carcinogenesis by impairing M1 immune responses (2018), Cancer Res., 78, 4303-4315 .
[Chen 2006b] Chen, Y.; Weeks, R.S.; Burns, M.R.; Boorman, D.W.; Klein-Szanto, A.; O'Brien, T.G. Combination therapy with 2-difluoromethylornithine and a polyamine transport inhibitor against murine squamous cell carcinoma (2006), Int. J. Cancer, 118, 2344-2349 .
[Gamat 2015] Gamat, M.; Malinowski, R.L.; Parkhurst, L.J.; Steinke, L.M.; Marker, P.C. Ornithine decarboxylase activity is required for prostatic budding in the developing mouse prostate (2015), PLoS ONE, 10, e0139522 .
[Kim 2017] Kim, H.I.; Schultz, C.R.; Buras, A.L.; Friedman, E.; Fedorko, A.; Seamon, L.; Chandramouli, G.V.R.; Maxwell, G.L.; Bachmann, A.S.; Risinger, J.I. Ornithine decarboxylase as a therapeutic target for endometrial cancer (2017), PLoS ONE, 12, e0189044 .
[Hardbower 2017] Hardbower, D.M.; Asim, M.; Luis, P.B.; Singh, K.; Barry, D.P.; Yang, C.; Steeves, M.A.; Cleveland, J.L.; Schneider, C.; Piazuelo, M.B.; Gobert, A.P.; Wilson, K.T. Ornithine decarboxylase regulates M1 macrophage activation and mucosal inflammation via histone modifications (2017), Proc. Natl. Acad. Sci. USA, 114, E751-E760 .
[Wu 2015] Wu, D.; Kaan, H.Y.; Zheng, X.; Tang, X.; He, Y.; Vanessa Tan, Q.; Zhang, N.; Song, H. Structural basis of ornithine decarboxylase inactivation and accelerated degradation by polyamine sensor Antizyme1 (2015), Sci. Rep., 5, 14738 .